Ortholog: microRNA 608
KEGG ortholog K17160
Symbol: MIR608

[Functional classification]
  KEGG Orthology (KO) > Brite Hierarchies > Protein families: signaling and cellular processes > Exosome
  KEGG Orthology (KO) > Brite Hierarchies > RNA family > Non-coding RNAs
  Exosome > Exosomal RNA > Exosomal RNA of ovarian cancer cells
  Non-coding RNAs > Small non-coding RNA > Micro RNA

[Genes in model organisms]
  Homo sapiens (human): MIR608

[References]
  Abrahams Y et al. Polymorphisms within the COL5A1 3'-UTR that alters mRNA structure and the MIR608 gene are associated with Achilles tendinopathy. Ann Hum Genet 77:204-14 (2013) doi:10.1111/ahg.12013
